MNXR177640: RXN0-2602.c

Reaction: a 28S rRNA containing an apurinic site = Damaged-DNA
Not balanced or not checked.
Compounds:
- a 28S rRNA containing an apurinic site (MNXM148710; metacycM:28S-rRNA-containing-aPurinic-Sites), C5H8O11P2*2, charge -2, SMILES [*]OP(=O)([O-])OC[C@H]1O[C@@H](O)[C@H](O)[C@@H]1OP(=O)([O-])O[*]
- Damaged-DNA (MNXM507532; seedM:cpd26923)
EC numbers: 3.2.2.23 (DNA-formamidopyrimidine glycosylase)

The same reaction in each source database:
- ModelSEED rxn26017 (RXN0-2602.c): Damaged-DNA = AP-Site-Created
- ModelSEED rxn28619 (RXN0-2602.n): Damaged-DNA = AP-Site-Created
